A human signalling or metabolic network element (an asterisk marks a variant)

Definition
NS1 -| EIF2AK2

Steps
(1) NS1 inhibits EIF2AK2.

Perturbants
* K19396 (NS1)  NS1; Influenza A virus non-structural protein 1

Genes
* EIF2AK2; eukaryotic translation initiation factor 2 alpha kinase 2 (GeneID 5610)

Name of this network: IAV NS1 to PKR-eIF2alpha signaling pathway
KEGG network element N00725, Homo sapiens
Type: Pathogen

Network maps
* Influenza A virus (IAV) (nt06170)

Pathways
* Influenza A (hsa05164)

Diseases
* Influenza (H00398)

References
* Min JY et al. A site on the influenza A virus NS1 protein mediates both inhibition of PKR activation and temporal regulation of viral RNA synthesis. Virology 363:236-43 (2007) doi:10.1016/j.virol.2007.01.038
* Hale BG et al. The multifunctional NS1 protein of influenza A viruses. J Gen Virol 89:2359-76 (2008) doi:10.1099/vir.0.2008/004606-0
* Michael P et al. Influenza A induced cellular signal transduction pathways. J Thorac Dis 5 Suppl 2:S132-41 (2013) doi:10.3978/j.issn.2072-1439.2013.07.42
* Hale BG et al. Innate immune evasion strategies of influenza viruses. Future Microbiol 5:23-41 (2010) doi:10.2217/fmb.09.108
